an alpha-mannosylinositol-1-phosphoceramide (cpd39233) in ModelSEED biochemistry

formula C16H27NO16PR2, charge -1; SMILES *C(=O)N[C@@H](COP(=O)([O-])O[C@@H]1[C@H](O)[C@H](O)[C@@H](O)[C@H](O)[C@H]1O[C@H]1O[C@H](CO)[C@@H](O)[C@H](O)[C@@H]1O)[C@@H](*)O

Synonyms: MIPC(1-); mannosyl-alpha-1->6-inositol-1-phosphoceramide(1-)

ChEBI 166921

Formed in:
- GDP-mannose + an inositol-1-phosphoceramide <=> GDP + H+ + an alpha-mannosylinositol-1-phosphoceramide (rxn56070)
Consumed in:
- L-1-phosphatidyl-inositols + an alpha-mannosylinositol-1-phosphoceramide <=> an inositol-1-phospho-alpha-mannosylinositol-1-phosphoceramide + a 1,2-diacyl-sn-glycerol (rxn56069)
- H2O + an alpha-mannosylinositol-1-phosphoceramide <=> H+ + a D-mannosyl-alpha-1->6-inositol-1-phosphate + an N-acyl-sphingoid base (rxn56071)